Possible Homo sapiens genes, matched automatically to the figure's text: SRC, THRB, STAT3, THRA, MTOR, NCOR1, ME3

Caption: Nongenomic and Genomic actions of Thyroid hormone and thyroid hormone receptor. The diagram of nongenomic and transcriptional actions of thyroid hormone (TH) and thyroid hormone receptor (THR). a Nongenomic effects of THs are initiated from Integrin αvβ3 localized on the plasma membrane or occurs at cytoplasm. T3 interacts with S1 domain of Integrin αvβ3 to activate the PI3K signal pathway via Src kinase, leading to trafficking of THRA from the cytoplasm to nucleus and increases HIF-1α expression. THs, mainly T4, also interact with S2 domain of Integrin αvβ3 to activate ERK 1/2 signal, causing phosphorylation and nuclear localization of THRβ, estrogen receptor α (ERα) and STAT3. Activated ERK1/2 and cytosolic THRB increase the activity of the sodium pump (Na, K-ATPase). T3-liganded THRs in the cytoplasm interact with the PI3K regulatory subunit, p85α, to activate Akt, subsequently triggering mTOR/p70S6K and eNOS signals. b In the nucleus, THRs form heterodimers with the retinoid X receptor (RXR) at thyroid hormone response elements (TREs), within the regulatory regions of downstream genes. In the absence of T3, the co-repressor complex involving histone deacetylase (HDACs), NCoR1 and SMRT deacetylate histones in the regulatory regions. Consequently, trimethylation of histone H3 at lysine 9 and 27 along with DNA methylation causes a more closed conformation in chromatin and blocks the transcriptional machinery access to the DNA, causing suppression of downstream targets transcription. Binding of T3 induces conformational changes of THRs and recruitment of transcriptional coactivators (such as PCAF/P300 and SRC-1/p160) with histone acetyltransferase (HAT) activity to increase histone acetylation at specific promoter regions, facilitating generation of a permissive chromatin state and further recruitment of general transcriptional machinery. Typical TREs within promoter regions of downstream genes contain two half-site sequences (A/G)GGT(C/A/G)A in a palindromic, direct repeat or inverted repeat arrangement that are recognized by THR
Paper: Molecular functions and clinical impact of thyroid hormone-triggered autophagy in liver-related diseases. Hsiang-Cheng Chi, et al. J Biomed Sci. 2019;26:24. PMC6407245, F1
Pathway figure: Nongenomic and Genomic actions of Thyroid hormone and thyroid hormone receptor
